A biochemical reaction

Equation:
cis-beta-D-Glucosyl-2-hydroxycinnamate + H2O <=> cis-2-Hydroxycinnamate + D-Glucose

Compounds:
H2O (C00001, H2O)
D-Glucose (C00031, C6H12O6)
cis-2-Hydroxycinnamate (C05838, C9H8O3)
cis-beta-D-Glucosyl-2-hydroxycinnamate (C05839, C15H18O8)

Substrate-product pairs:
cis-2-Hydroxycinnamate / cis-beta-D-Glucosyl-2-hydroxycinnamate (RC00171)
D-Glucose / cis-beta-D-Glucosyl-2-hydroxycinnamate (RC00714)

Pathways:
Biosynthesis of various plant secondary metabolites (map00999)
Biosynthesis of secondary metabolites (map01110)

This reaction is beta-D-glucosyl-2-coumarinate glucohydrolase.
KEGG reaction R04998

Enzymes:
beta-glucosidase (EC 3.2.1.21)

Orthologs:
beta-glucosidase (K01188): Arabidopsis BGLU11, BGLU40, BGLU1, BGLU4, BGLU5, BGLU6, BGLU21, BGLU22, ATA27, BGLU14, BGLU33, BGLU15, BGLU28, BGLU29, BGLU17, PEN2, BGLU25, PYK10, BGLU19, AT3G47050, BGLU27, BGLU16, DIN2, BGLU7, BGLU8, BGLU3, BGLU9, BGLU10, BGLU2, BGLU31, BGLU32, BGLU24, BGLU42, BGLU12, BGLU13, BGLU41
beta-glucosidase (bglX, K05349): Arabidopsis AT3G47000, AT3G47010, AT3G47040, AT5G04885, AT5G20940, AT5G20950; E. coli bglX
beta-glucosidase (bglB, K05350): human GBA3; Arabidopsis BGLU45, BGLU46, BGLU43, BGLU44, BGLU47

Cross-references:
RHEA: 31226
